Compound: 4-Hydroxyphenylacetaldehyde
KEGG compound C03765
Also called: 2-(4-Hydroxyphenyl)acetaldehyde

Properties:
  Formula: C8H8O2
  Exact mass: 136.0524
  Mol weight: 136.15

Reactions:
  Tyramine + H2O + Oxygen <=> 4-Hydroxyphenylacetaldehyde + Ammonia + Hydrogen peroxide (R02382, EC 1.4.3.21, 1.4.3.4)
  4-Hydroxyphenylacetaldehyde + NAD+ + H2O <=> 4-Hydroxyphenylacetate + NADH + H+ (R02695, EC 1.2.1.29, 1.2.1.39)
  4-Hydroxyphenylacetaldehyde + NADP+ + H2O <=> 4-Hydroxyphenylacetate + NADPH + H+ (R02697, EC 1.2.1.5)
  3-(4-Hydroxyphenyl)pyruvate <=> 4-Hydroxyphenylacetaldehyde + CO2 (R03341, EC 4.1.1.80)
  Octopamine <=> 4-Hydroxyphenylacetaldehyde + Ammonia (R03358, EC 4.2.1.87)
  (-)-Sympatol <=> 4-Hydroxyphenylacetaldehyde + Methylamine (R03359, EC 4.2.1.88)
  4-Hydroxyphenylethanol + NAD+ <=> 4-Hydroxyphenylacetaldehyde + NADH + H+ (R04304, EC 1.1.1.90)
  4-Hydroxyphenylacetaldehyde + Dopamine <=> (S)-Norcoclaurine + H2O (R04305, EC 3.5.99.14)
  L-Tyrosine + Oxygen + H2O <=> 4-Hydroxyphenylacetaldehyde + CO2 + Ammonia + Hydrogen peroxide (R11917, EC 4.1.1.108)

Pathways:
  Tyrosine metabolism (map00350)
  Isoquinoline alkaloid biosynthesis (map00950)
  Biosynthesis of plant secondary metabolites (map01060)
  Biosynthesis of alkaloids derived from shikimate pathway (map01063)
  Metabolic pathways (map01100)
  Biosynthesis of secondary metabolites (map01110)

Modules:
  Reticuline biosynthesis, dopamine + 4HPAA => (S)-reticuline (M00943)

Cross-references:
  CAS: 7339-87-9
  PubChem: 6521
  ChEBI: 15621
  J-GLOBAL: J707.372K
